Possible Homo sapiens genes, matched automatically to the figure's text: SRSF1, HNRNPA1, CALM1, CALM3, CALM2, CPEB1, RHEB, MTOR, EIF4E, EEF2K, EEF2, EIF2D, TG

Caption: Ca2+ Signaling regulates posttranscriptional processes. A Ca2+ signaling dynamically regulates precursor mRNA splicing and mature mRNA stability. Upon entering cells via n-methyl-d-aspartate receptors (NMDARs), or L-type Ca2+ channels (LTCCs), Ca2+ activate CaMKIV to phosphorylates splicing factors to regulate the frequency of selective usage of exons, thereby driving alternative splicing events. CaMKIV targets pre-mRNA element1/2 (CaRRE1/2), probably the UAGG motif to control the inclusion of the exons (e.g., ZERO, STREX and e22) in Big potassium channel mRNA. In parallel, CaMKII/Aurora A and Calcineurin modulate mRNA stability by adjusting the phosphorylation status of RNA-binding proteins (RBP) Cytoplasmic polyadenylation element binding protein 1 (CPEB1). The phosphorylation state of CPEB1 is dynamically regulated by CaMKII, Aurora A, and Calcineurin. In addition, PKC phosphorylates AU-rich element RNA-binding factor 1 (AUF1) to enhance mRNA degradation, while phosphorylated HuR to stabilize transcripts. Furthermore, Ca2+ signals influence mRNA stability and translation fidelity by modulating nonsense-mediated decay (NMD) and the different expression of Calmodulin (CaM) isoforms. B Ca2+ influx or release alters the activity of protein kinases, miRNA and translation factors, thereby impacting protein synthesis. Ca2+ derived from receptors or channels differentially regulate translation. Sustained Ca2+ influx through LTCCs (e.g., ApolipoproteinE4 (ApoE4) stimulus) prolonged inhibits global translation by eukaryotic elongation factor 2 (eEF2) phosphorylation, whereas transient Ca2+ transients via NMDA receptor activation (e.g., ApoE3 or 4 stimulus) induce reversible, but rapid translational pauses. The mammalian target of rapamycin complex 1 (mTORC1) pathway regulates translation initiation by multiple effectors such as 70 kDa ribosomal protein S6 kinase (p70S6K1), eukaryotic elongation factor 2 kinase (eEF2K), and ribosomal protein S6 (rpS6) in a Ca2+/CaM signaling dependent manner. Ca2+-dependent dissociation of Myo5a from actin-ribonucleoprotein complexes also adjusts mRNA transport efficiency and subsequent locally protein synthesis. Increased Ca2+ inhibits the translation of Calmodulin and Sorcin by binding the miR-1 within their 3'-UTR. In addition, Ca2+ released for endoplasm reticulum (ER) stimulated by thapsigargin or A23187 inhibit protein synthesis by eIF2α phosphorylation. ZERO–E22–STREX BK channel splice variants, SRSF1 Serine/Arginine-rich splicing factor 1, HuR Human resistance protein R, TSC Tuberous sclerosis complex, Rheb Ras homolog, mTORC1 binding, rpS6 ribosomal protein S6, MYO5A Myosin VA
Paper: Gene expression regulation by Ca2+ signaling: an updated systematic review. Meng Zou, et al. Cell Mol Biol Lett. 2026;31(NA). PMC13041220, F3
Pathway figure: Ca2+ Signaling regulates posttranscriptional processes
